Ortholog: E3 ubiquitin-protein ligase BIG BROTHER and related proteins
KEGG ortholog K19045
Symbol: BB
EC: 2.3.2.27

## Functional classification
- KEGG Orthology (KO) > Brite Hierarchies > Protein families: genetic information processing > Ubiquitin system
- Enzymes > 2. Transferases > 2.3  Acyltransferases > 2.3.2  Aminoacyltransferases > 2.3.2.27  RING-type E3 ubiquitin transferase
- Ubiquitin system > Ubiquitin ligases (E3) > Single Ring-finger type E3 > Other single Ring-finger type E3

## Genes in model organisms
- Arabidopsis thaliana (thale cress): AT3G19910, AT3G47180, BB
- Oryza sativa japonica (Japanese rice): 4331787, 4336715, 4339966, 4346240, 4347629, 4347692

## References
- Disch S et al. The E3 ubiquitin ligase BIG BROTHER controls arabidopsis organ size in a dosage-dependent manner. Curr Biol 16:272-9 (2006) doi:10.1016/j.cub.2005.12.026
